resiquimod
Homo sapiens, Comparative Toxicogenomics Database, MeSH C402365

Resiquimod results in increased expression of protein:
- IL6, TNF (PMID 28924041)
- IL12B (PMID 18490488)

Resiquimod results in increased phosphorylation of protein:
- IKBKB, IRAK4 (PMID 28924041)

Resiquimod results in increased expression of mRNA:
- IL6, TNF (PMID 28924041)

Resiquimod binds to protein:
- TLR7, TLR8 (PMID 15851485)

Resiquimod results in increased activity of protein:
- TLR7 (PMID 29122671)
- TLR8 (PMID 21398612)

Resiquimod results in increased secretion of protein:
- IL10 (PMID 16224278)

Interactions in context:
- 2-((aminocarbonyl)amino)-5-(4-fluorophenyl)-3-thiophenecarboxamide inhibits the reaction [resiquimod results in increased phosphorylation of and results in increased degradation of CHUK protein] (PMID 28924041)
- 7-oxozeanol inhibits the reaction [resiquimod results in increased phosphorylation of and results in increased degradation of CHUK protein] (PMID 28924041)
- [Protein Kinase Inhibitors results in decreased activity of IRAK4 protein] inhibits the reaction [resiquimod promotes the reaction [IRF5 protein binds to CXCL10 promoter]] (PMID 28924041)
- resiquimod promotes the reaction [IRF5 protein binds to CXCL10 promoter] (PMID 28924041)
- resiquimod promotes the reaction [RELA protein binds to CXCL10 promoter] (PMID 28924041)
- [Acetylmuramyl-Alanyl-Isoglutamine co-treated with resiquimod co-treated with IFNG protein] results in increased expression of IL12A mRNA (PMID 18490488)
- [Acetylmuramyl-Alanyl-Isoglutamine co-treated with resiquimod co-treated with IFNG protein] results in increased expression of [IL12A protein binds to IL12B protein] (PMID 18490488)
- [Acetylmuramyl-Alanyl-Isoglutamine co-treated with resiquimod co-treated with IFNG protein] results in increased expression of IL12B mRNA (PMID 18490488)
- [beta-Glucans co-treated with resiquimod co-treated with IFNG protein] results in increased expression of IL12A mRNA (PMID 18490488)
- IFNG protein affects the reaction [[Zymosan co-treated with resiquimod] results in increased expression of IL10 protein] (PMID 18490488)
- IFNG protein promotes the reaction [[Zymosan co-treated with resiquimod] results in increased expression of [IL12A protein binds to IL12B protein]] (PMID 18490488)
- IFNG protein promotes the reaction [[Zymosan co-treated with resiquimod] results in increased expression of IL12B protein] (PMID 18490488)
- IFNG protein promotes the reaction [[Zymosan co-treated with resiquimod] results in increased expression of [IL12B protein binds to IL23A protein]] (PMID 18490488)
- resiquimod promotes the reaction [[Acetylmuramyl-Alanyl-Isoglutamine co-treated with Pam(3)CSK(4) peptide co-treated with IFNG protein] results in increased expression of [IL12A protein binds to IL12B protein]] (PMID 18490488)
- resiquimod promotes the reaction [[Acetylmuramyl-Alanyl-Isoglutamine co-treated with Pam(3)CSK(4) peptide co-treated with IFNG protein] results in increased expression of IL12B protein] (PMID 18490488)
- 2-((aminocarbonyl)amino)-5-(4-fluorophenyl)-3-thiophenecarboxamide promotes the reaction [resiquimod results in increased phosphorylation of IKBKB protein] (PMID 28924041)
- [Protein Kinase Inhibitors results in decreased activity of IRAK4 protein] inhibits the reaction [resiquimod results in increased phosphorylation of IKBKB protein] (PMID 28924041)
- resiquimod promotes the reaction [beta-Glucans results in increased expression of IL10 mRNA] (PMID 18490488)
- resiquimod promotes the reaction [beta-Glucans results in increased expression of IL10 protein] (PMID 18490488)
- [Zymosan co-treated with resiquimod] results in increased expression of IL10 protein (PMID 18490488)
- [beta-Glucans co-treated with resiquimod] results in increased expression of [IL12A protein binds to IL12B protein] (PMID 18490488)
- [resiquimod co-treated with Poly I-C] results in increased secretion of [IL12A protein binds to IL12B protein] (PMID 35688559)
- [Zymosan co-treated with resiquimod] results in increased expression of [IL12A protein binds to IL12B protein] (PMID 18490488)
- [Lipopolysaccharides co-treated with resiquimod] results in increased expression of [IL12B protein binds to IL12B protein] (PMID 18490488)
- [Lipopolysaccharides co-treated with resiquimod] results in increased expression of [IL12B protein binds to IL23A protein] (PMID 18490488)
- resiquimod promotes the reaction [beta-Glucans results in increased expression of IL12B protein] (PMID 18490488)
- resiquimod promotes the reaction [beta-Glucans results in increased expression of [IL12B protein binds to IL23A protein]] (PMID 18490488)
- [Zymosan co-treated with resiquimod] results in increased expression of IL12B protein (PMID 18490488)
- [Zymosan co-treated with resiquimod] results in increased expression of [IL12B protein binds to IL23A protein] (PMID 18490488)
- resiquimod promotes the reaction [beta-Glucans results in increased expression of IL23A mRNA] (PMID 18490488)
- 2-((aminocarbonyl)amino)-5-(4-fluorophenyl)-3-thiophenecarboxamide inhibits the reaction [resiquimod results in increased expression of IL6 protein] (PMID 28924041)
- 7-oxozeanol inhibits the reaction [resiquimod results in increased expression of IL6 protein] (PMID 28924041)
- [Protein Kinase Inhibitors results in decreased activity of IRAK4 protein] inhibits the reaction [resiquimod results in increased expression of IL6 protein] (PMID 28924041)
- [Protein Kinase Inhibitors results in decreased activity of IRAK4 protein] inhibits the reaction [resiquimod promotes the reaction [IRF5 protein binds to TNF promoter]] (PMID 28924041)
- [Protein Kinase Inhibitors results in decreased activity of IRAK4 protein] inhibits the reaction [resiquimod results in increased expression of TNF protein] (PMID 28924041)
- resiquimod promotes the reaction [IRF5 protein binds to TNF promoter] (PMID 28924041)
- resiquimod promotes the reaction [RELA protein binds to TNF promoter] (PMID 28924041)
- bafilomycin A1 inhibits the reaction [resiquimod results in increased activity of TLR8 protein] (PMID 21398612)
- 2-((aminocarbonyl)amino)-5-(4-fluorophenyl)-3-thiophenecarboxamide inhibits the reaction [resiquimod results in increased expression of TNF protein] (PMID 28924041)
- 7-oxozeanol inhibits the reaction [resiquimod results in increased expression of TNF protein] (PMID 28924041)

Effects on cell and tissue processes:
- resiquimod results in increased positive regulation of NIK/NF-kappaB signaling, in Monocytes, Cells, Cultured (PMID 28924041)
- [resiquimod results in increased positive regulation of NIK/NF-kappaB signaling] which affects the localization of RELA protein, in Monocytes, Cells, Cultured (PMID 28924041)
- 2-((aminocarbonyl)amino)-5-(4-fluorophenyl)-3-thiophenecarboxamide inhibits the reaction [resiquimod results in increased positive regulation of protein import into nucleus], in Monocytes, Cells, Cultured (PMID 28924041)
- 2-((aminocarbonyl)amino)-5-(4-fluorophenyl)-3-thiophenecarboxamide inhibits the reaction [[resiquimod results in increased positive regulation of protein import into nucleus] which affects the localization of IRF5 protein], in Monocytes, Cells, Cultured (PMID 28924041)
- 7-oxozeanol inhibits the reaction [resiquimod results in increased positive regulation of protein import into nucleus], in Monocytes, Cells, Cultured (PMID 28924041)
- 7-oxozeanol inhibits the reaction [[resiquimod results in increased positive regulation of protein import into nucleus] which affects the localization of IRF5 protein], in Monocytes, Cells, Cultured (PMID 28924041)
- [Protein Kinase Inhibitors results in decreased activity of IRAK4 protein] inhibits the reaction [resiquimod results in increased positive regulation of protein import into nucleus], in Monocytes, Cells, Cultured (PMID 28924041)
- [Protein Kinase Inhibitors results in decreased activity of IRAK4 protein] inhibits the reaction [[resiquimod results in increased positive regulation of protein import into nucleus] which affects the localization of IRF5 protein], in Monocytes, Cells, Cultured (PMID 28924041)
- resiquimod results in increased positive regulation of protein import into nucleus, in Monocytes, Cells, Cultured (PMID 28924041)
- [resiquimod results in increased positive regulation of protein import into nucleus] which affects the localization of IRF5 protein, in Monocytes, Cells, Cultured (PMID 28924041)
